# Trp_leader regulon

Organism: Photorhabdus luminescens subsp. laumondii TTO1
Source: RegPrecise 3
Regulator type: RNA regulatory element
Size: 6 genes in 1 operons
Method: comparative genomics reconstruction; positions are relative to the first gene's start codon

Regulated operons:
Operon trpE-trpG-trpD-trpC-trpB-trpA
  Element: TCCGTTGGTGGCATA... at -128 (score 73.3)
  trpE (plu2462): Anthranilate synthase, aminase component (EC 4.1.3.27)
  trpG (plu2463): anthranilate synthase component II (Glutamine amidotransferase)
  trpD (plu2464): Anthranilate synthase, amidotransferase component (EC 4.1.3.27) / Anthranilate phosphoribosyltransferase (EC 2.4.2.18) # TrpAb/TrpB
  trpC (plu2465): Indole-3-glycerol phosphate synthase (EC 4.1.1.48) / Phosphoribosylanthranilate isomerase (EC 5.3.1.24)
  trpB (plu2466): Tryptophan synthase beta chain (EC 4.2.1.20)
  trpA (plu2467): Tryptophan synthase alpha chain (EC 4.2.1.20)

Biological process: Tryptophan biosynthesis
Regulator family: RF00513
Regulog: Trp_leader - Enterobacteriales
